A pathway curated in 19 organisms.

Members:
- 11-beta-hydroxysteroid dehydrogenase type 2 (EC 1.1.1.-), 6 proteins: an 11beta-hydroxysteroid + NAD(+) = an 11-oxosteroid + NADH + H(+); corticosterone + NAD(+) = 11-dehydrocorticosterone + NADH + H(+); cortisol + NAD(+) = cortisone + NADH + H(+); 11beta,17beta-dihydroxyandrost-4-ene-3-one + NAD(+) = 17beta-hydroxyandrost-4-ene-3,11-dione + NADH + H(+); 11beta-hydroxyandrost-4-ene-3,17-dione + NAD(+) = androst-4-ene-3,11,17-trione + NADH + H(+); 7-oxocholesterol + NADPH + H(+) = 7beta-hydroxycholesterol + NADP(+)
- 3 beta-hydroxysteroid dehydrogenase/Delta 5-->4-isomerase type 1 (EC 1.1.1.145, 1.1.1.270, 1.1.1.210, 5.3.3.1), 5 proteins: a 3beta-hydroxy-Delta(5)-steroid + NAD(+) = a 3-oxo-Delta(5)-steroid + NADH + H(+); pregnenolone + NAD(+) = pregn-5-ene-3,20-dione + NADH + H(+); 3beta-hydroxyandrost-5-en-17-one + NAD(+) = androst-5-ene-3,17-dione + NADH + H(+); androst-5-en-3beta,17beta-diol + NAD(+) = 17beta-hydroxy-androst-5-en-3-one + NADH + H(+); a 3beta-hydroxysteroid + NADP(+) = a 3-oxosteroid + NADPH + H(+); 5alpha-androstane-3beta,17beta-diol + NADP(+) = 17beta-hydroxy-5alpha-androstan-3-one + NADPH + H(+); 3beta-hydroxy-5alpha-androstan-17-one + NADP(+) = 5alpha-androstan-3,17-dione + NADPH + H(+); a 3-oxo-Delta(5)-steroid = a 3-oxo-Delta(4)-steroid; pregn-5-ene-3,20-dione = progesterone; androst-5-ene-3,17-dione = androst-4-ene-3,17-dione; 17beta-hydroxy-androst-5-en-3-one = testosterone; 5alpha-androstane-3beta,17beta-diol + NAD(+) = 17beta-hydroxy-5alpha-androstan-3-one + NADH + H(+)
- NADPH:adrenodoxin oxidoreductase, mitochondrial (EC 1.18.1.6), 5 proteins: 2 reduced [adrenodoxin] + NADP(+) + H(+) = 2 oxidized [adrenodoxin] + NADPH; 2 reduced [2Fe-2S]-[ferredoxin] + NADP(+) + H(+) = 2 oxidized [2Fe-2S]-[ferredoxin] + NADPH
- 11-beta-hydroxysteroid dehydrogenase 1 (EC 1.1.1.146, 1.1.1.201), 5 proteins: an 11beta-hydroxysteroid + NADP(+) = an 11-oxosteroid + NADPH + H(+); cortisone + NADPH + H(+) = cortisol + NADP(+); corticosterone + NADP(+) = 11-dehydrocorticosterone + NADPH + H(+); a 7beta-hydroxysteroid + NADP(+) = a 7-oxosteroid + NADPH + H(+); 7-oxocholesterol + NADPH + H(+) = 7beta-hydroxycholesterol + NADP(+); chenodeoxycholate + NADP(+) = 7-oxolithocholate + NADPH + H(+); 7-oxolithocholate + NADPH + H(+) = ursodeoxycholate + NADP(+); glycochenodeoxycholate + NADP(+) = 7-oxoglycolithocholate + NADPH + H(+); taurochenodeoxycholate + NADP(+) = 7-oxotaurolithocholate + NADPH + H(+); tauroursodeoxycholate + NADP(+) = 7-oxotaurolithocholate + NADPH + H(+); glycoursodeoxycholate + NADP(+) = 7-oxoglycolithocholate + NADPH + H(+); 7-oxopregnenolone + NADPH + H(+) = 7beta-hydroxypregnenolone + NADP(+); 3beta,7alpha-dihydroxyandrost-5-en-17-one + NADP(+) = 3beta-hydroxy-5-androstene-7,17-dione + NADPH + H(+); 3beta-hydroxy-5-androstene-7,17-dione + NADPH + H(+) = 3beta,7beta-dihydroxyandrost-5-en-17-one + NADP(+); 3beta-hydroxy-5alpha-androstane-7,17-dione + NADPH + H(+) = 3beta,7beta-dihydroxy-5alpha-androstan-17-one + NADP(+); 11beta-hydroxyandrost-4-ene-3,17-dione + NADP(+) = androst-4-ene-3,11,17-trione + NADPH + H(+); 11beta,17beta-dihydroxyandrost-4-ene-3-one + NADP(+) = 17beta-hydroxyandrost-4-ene-3,11-dione + NADPH + H(+)
- Aldo-keto reductase family 1 member C4 (EC 1.1.1.-, 1.1.1.209, 1.1.1.210, 1.1.1.51, 1.1.1.53, 1.1.1.62, 1.1.1.357, 1.1.1.225), 4 proteins: a 3alpha-hydroxysteroid + NADP(+) = a 3-oxosteroid + NADPH + H(+); 5alpha-pregnane-3,20-dione + NADPH + H(+) = 3alpha-hydroxy-5alpha-pregnan-20-one + NADP(+); 3alpha-hydroxy-5alpha-pregnan-20-one + NADPH + H(+) = 3alpha,20alpha-dihydroxy-5alpha-pregnane + NADP(+); 5alpha-pregnane-3,20-dione + NADPH + H(+) = 20alpha-hydroxy-5alpha-pregnane-3-one + NADP(+); 20alpha-hydroxy-5alpha-pregnane-3-one + NADPH + H(+) = 3alpha,20alpha-dihydroxy-5alpha-pregnane + NADP(+); 3alpha-hydroxy-5beta-pregnan-20-one + NADP(+) = 5beta-pregnan-3,20-dione + NADPH + H(+); 3alpha-hydroxy-5beta-pregnan-20-one + NADPH + H(+) = 3alpha,20alpha-dihydroxy-5beta-pregnane + NADP(+); 20alpha-hydroxy-5beta-pregnan-3-one + NADP(+) = 5beta-pregnan-3,20-dione + NADPH + H(+); 20alpha-hydroxy-5beta-pregnan-3-one + NADPH + H(+) = 3alpha,20alpha-dihydroxy-5beta-pregnane + NADP(+); 5alpha-dihydrodeoxycorticosterone + NADPH + H(+) = 3alpha,21-dihydroxy-5alpha-pregnane-20-one + NADP(+); 5alpha-androstane-3alpha,17beta-diol + NADP(+) = 17beta-hydroxy-5alpha-androstan-3-one + NADPH + H(+); 5alpha-androstane-3beta,17beta-diol + NADP(+) = 17beta-hydroxy-5alpha-androstan-3-one + NADPH + H(+); (3alpha,5alpha,17beta)-3-hydroxy-androstan-17-yl sulfate + NADP(+) = 5alpha-dihydrotestosterone sulfate + NADPH + H(+); (3beta,5alpha,17beta)-3-hydroxyandrostan-17-yl sulfate + NADP(+) = 5alpha-dihydrotestosterone sulfate + NADPH + H(+); 3alpha-hydroxy-5alpha-androstane 17-O-(beta-D-glucuronate) + NADP(+) = 5alpha-dihydrotestosterone 17-O-(beta-D-glucuronate) + NADPH + H(+); androsterone + NADP(+) = 5alpha-androstan-3,17-dione + NADPH + H(+); testosterone + NADP(+) = androst-4-ene-3,17-dione + NADPH + H(+); 5alpha-androstan-3,11,17-trione + NADPH + H(+) = 3alpha-hydroxy-5alpha-androstan-11,17-dione + NADP(+); 5alpha-androstan-3,11,17-trione + NADPH + H(+) = 3beta-hydroxy-5alpha-androstan-11,17-dione + NADP(+); 17beta-hydroxy-5alpha-androstan-3,11-dione + NADPH + H(+) = 3alpha,17beta-dihydroxy-5alpha-androstan-11-one + NADP(+); 17beta-hydroxy-5alpha-androstan-3,11-dione + NADPH + H(+) = 3beta,17beta-dihydroxy-5alpha-androstan-11-one + NADP(+); 17beta-estradiol + NADP(+) = estrone + NADPH + H(+); (20S)-hydroxypregn-4-en-3-one + NADP(+) = progesterone + NADPH + H(+); 5alpha-androstane-3alpha,17beta-diol + NAD(+) = androsterone + NADH + H(+); chlordecone alcohol + NADP(+) = chlordecone + NADPH + H(+); testosterone + NAD(+) = androst-4-ene-3,17-dione + NADH + H(+); 5alpha-androstane-3alpha,17beta-diol + NAD(+) = 17beta-hydroxy-5alpha-androstan-3-one + NADH + H(+); 17beta-estradiol + NAD(+) = estrone + NADH + H(+); (20S)-hydroxypregn-4-en-3-one + NAD(+) = progesterone + NADH + H(+)
- Carbohydrate sulfotransferase 10 (EC 2.8.2.-), 4 proteins: 3-O-{beta-D-GlcA-(1->[3)-alpha-D-Xyl-(1->3)-beta-D-GlcA-(1->](n)-4)-beta-D-Xyl-(1->4)-Rib-ol-P-Rib-ol-P-3-beta-D-GalNAc-(1->3)-beta-D-GlcNAc-(1->4)-O-6-P-alpha-D-Man}-L-Thr-[protein] + 3'-phosphoadenylyl sulfate = 3-O-{O-3-S-beta-D-GlcA-(1->[3)-alpha-D-Xyl-(1->3)-beta-D-GlcA-(1->](n)-4)-beta-D-Xyl-(1->4)-Rib-ol-P-Rib-ol-P-3-beta-D-GalNAc-(1->3)-beta-D-GlcNAc-(1->4)-O-6-P-alpha-D-Man}-L-Thr-[protein] + adenosine 3',5'-bisphosphate + H(+); 17beta-estradiol 3-O-(beta-D-glucuronate) + 3'-phosphoadenylyl sulfate = 17beta-estradiol 3-O-(3-sulfo-beta-D-glucuronate) + adenosine 3',5'-bisphosphate + H(+); 17beta-estradiol 3-O-(beta-D-glucuronate) 17-sulfate + 3'-phosphoadenylyl sulfate = 17beta-estradiol 3-O-(3-sulfo-beta-D-glucuronate) 17-sulfate + adenosine 3',5'-bisphosphate + H(+); 17beta-estradiol 17-O-(beta-D-glucuronate) + 3'-phosphoadenylyl sulfate = 17beta-estradiol 17-O-(3-sulfo-beta-D-glucuronate) + adenosine 3',5'-bisphosphate + H(+); 16alpha,17beta-estriol 3-O-(beta-D-glucuronate) + 3'-phosphoadenylyl sulfate = 16alpha,17beta-estriol 3-O-(3-sulfo-beta-D-glucuronate) + adenosine 3',5'-bisphosphate + H(+); 16alpha,17beta-estriol 16-O-(beta-D-glucuronate) + 3'-phosphoadenylyl sulfate = 16alpha,17beta-estriol 16-O-(3-sulfo-beta-D-glucuronate) + adenosine 3',5'-bisphosphate + H(+); 16alpha,17beta-estriol 17-O-(beta-D-glucuronate) + 3'-phosphoadenylyl sulfate = 16alpha,17beta-estriol 17-O-(3-sulfo-beta-D-glucuronate) + adenosine 3',5'-bisphosphate + H(+); estrone 3-O-(beta-D-glucuronate) + 3'-phosphoadenylyl sulfate = estrone 3-O-(3-sulfo-beta-D-glucuronate) + adenosine 3',5'-bisphosphate + H(+); 3alpha,20alpha-dihydroxy-5beta-pregnane 3-O-(beta-D-glucuronate) + 3'-phosphoadenylyl sulfate = 3alpha,20alpha-dihydroxy-5beta-pregnane 3-O-(3-sulfo-beta-D-glucuronate) + adenosine 3',5'-bisphosphate + H(+); testosterone 17-O-(beta-D-glucuronate) + 3'-phosphoadenylyl sulfate = testosterone 17-O-(3-sulfo-beta-D-glucuronate) + adenosine 3',5'-bisphosphate + H(+); 3beta-androst-5-en-17-one 3-O-(beta-D-glucuronate) + 3'-phosphoadenylyl sulfate = 3beta-androst-5-en-17-one 3-O-(3-sulfo-beta-D-glucuronate) + adenosine 3',5'-bisphosphate + H(+); 3alpha,17alpha-dihydroxy-5beta-androstane-11-one-17beta-carboxylate 3-O-(beta-D-glucuronate) + 3'-phosphoadenylyl sulfate = 3alpha,17alpha-dihydroxy-5beta-androstane-11-one-17beta-carboxylate 3-O-(3-sulfo-beta-D-glucuronate) + adenosine 3',5'-bisphosphate + H(+); 3alpha-hydroxyetiocholan-17-one 3-O-(beta-D-glucuronate) + 3'-phosphoadenylyl sulfate = 3alpha-hydroxyetiocholan-17-one 3-O-(3-sulfo-beta-D-glucuronate) + adenosine 3',5'-bisphosphate + H(+)
- 3-hydroxyacyl-CoA dehydrogenase type-2 (EC 1.1.1.35, 1.1.1.62, 1.1.1.239, 1.1.1.178, 1.1.1.53, 1.1.1.159), 4 proteins: a (3S)-3-hydroxyacyl-CoA + NAD(+) = a 3-oxoacyl-CoA + NADH + H(+); (2S,3S)-3-hydroxy-2-methylbutanoyl-CoA + NAD(+) = 2-methyl-3-oxobutanoyl-CoA + NADH + H(+); testosterone + NAD(+) = androst-4-ene-3,17-dione + NADH + H(+); 5alpha-androstane-3alpha,17beta-diol + NAD(+) = 17beta-hydroxy-5alpha-androstan-3-one + NADH + H(+); 17beta-estradiol + NAD(+) = estrone + NADH + H(+); cholate + NAD(+) = 3alpha,12alpha-dihydroxy-7-oxo-5beta-cholanate + NADH + H(+); (3S)-3-hydroxybutanoyl-CoA + NAD(+) = acetoacetyl-CoA + NADH + H(+); (3S)-hydroxyoctanoyl-CoA + NAD(+) = 3-oxooctanoyl-CoA + NADH + H(+); (3S)-hydroxyhexadecanoyl-CoA + NAD(+) = 3-oxohexadecanoyl-CoA + NADH + H(+); 17beta-hydroxy-5alpha-androstan-3-one + NAD(+) = 5alpha-androstan-3,17-dione + NADH + H(+); 5alpha-pregnan-20beta-ol-3-one + NAD(+) = 5alpha-pregnane-3,20-dione + NADH + H(+); 3alpha-hydroxy-5alpha-pregnan-20-one + NAD(+) = 5alpha-pregnane-3,20-dione + NADH + H(+); cortisone + NAD(+) = 17alpha-hydroxypregn-4-en-3,11,20-trione-21-al + NADH + H(+); 11-dehydrocorticosterone + NAD(+) = pregn-4-ene-3,11,20,21-tetraone + NADH + H(+); cortisol + NAD(+) = 11beta,17alpha-dihydroxypregn-4-ene-3,20,21-trione + NADH + H(+); chenodeoxycholate + NAD(+) = 7-oxolithocholate + NADH + H(+); ursodeoxycholate + NAD(+) = 7-oxolithocholate + NADH + H(+); 3beta,7beta-dihydroxy-5beta-cholan-24-oate + NAD(+) = 3beta-hydroxy-7-oxo-5beta-cholan-24-oate + NADH + H(+)
- Aldo-keto reductase family 1 member C1 (EC 1.1.1.-, 1.1.1.112, 1.1.1.209, 1.1.1.210, 1.1.1.357, 1.1.1.51, 1.1.1.53, 1.1.1.62, 1.3.1.20, 1.1.1.149, 1.1.1.270), 4 proteins: a 3alpha-hydroxysteroid + NADP(+) = a 3-oxosteroid + NADPH + H(+); a 3beta-hydroxysteroid + NADP(+) = a 3-oxosteroid + NADPH + H(+); a 17beta-hydroxy steroid + NADP(+) = a 17-oxo steroid + NADPH + H(+); (20S)-hydroxypregn-4-en-3-one + NADP(+) = progesterone + NADPH + H(+); (17R,20S)-17,20-dihydroxypregn-4-en-3-one + NADP(+) = 17alpha-hydroxyprogesterone + NADPH + H(+); 3beta-hydroxy-5beta-pregnane-20-one + NADPH + H(+) = 3beta,20alpha-dihydroxy-5beta-pregnane + NADP(+); 5alpha-pregnane-3,20-dione + NADPH + H(+) = 3alpha-hydroxy-5alpha-pregnan-20-one + NADP(+); 3alpha-hydroxy-5alpha-pregnan-20-one + NADPH + H(+) = 3alpha,20alpha-dihydroxy-5alpha-pregnane + NADP(+); 5alpha-pregnane-3,20-dione + NADPH + H(+) = 20alpha-hydroxy-5alpha-pregnane-3-one + NADP(+); 20alpha-hydroxy-5alpha-pregnane-3-one + NADPH + H(+) = 3alpha,20alpha-dihydroxy-5alpha-pregnane + NADP(+); 3alpha-hydroxy-5beta-pregnan-20-one + NADP(+) = 5beta-pregnan-3,20-dione + NADPH + H(+); 3alpha-hydroxy-5beta-pregnan-20-one + NADPH + H(+) = 3alpha,20alpha-dihydroxy-5beta-pregnane + NADP(+); 20alpha-hydroxy-5beta-pregnan-3-one + NADP(+) = 5beta-pregnan-3,20-dione + NADPH + H(+); 20alpha-hydroxy-5beta-pregnan-3-one + NADPH + H(+) = 3alpha,20alpha-dihydroxy-5beta-pregnane + NADP(+); 3beta-hydroxy-5beta-pregnane-20-one + NADP(+) = 5beta-pregnan-3,20-dione + NADPH + H(+); 5alpha-dihydrodeoxycorticosterone + NADPH + H(+) = 3alpha,21-dihydroxy-5alpha-pregnane-20-one + NADP(+); 5alpha-androstane-3alpha,17beta-diol + NADP(+) = 17beta-hydroxy-5alpha-androstan-3-one + NADPH + H(+); 5alpha-androstane-3beta,17beta-diol + NADP(+) = 17beta-hydroxy-5alpha-androstan-3-one + NADPH + H(+); 17beta-hydroxy-5alpha-androstan-3-one + NADP(+) = 5alpha-androstan-3,17-dione + NADPH + H(+); testosterone + NADP(+) = androst-4-ene-3,17-dione + NADPH + H(+); androsterone + NADPH + H(+) = 5alpha-androstane-3alpha,17beta-diol + NADP(+); 17beta-estradiol + NADP(+) = estrone + NADPH + H(+); androsterone + NADP(+) = 5alpha-androstan-3,17-dione + NADPH + H(+); (3beta,5alpha,17beta)-3-hydroxyandrostan-17-yl sulfate + NADP(+) = 5alpha-dihydrotestosterone sulfate + NADPH + H(+); 3beta-hydroxy-5alpha-androstane 17-O-(beta-D-glucuronate) + NADP(+) = 5alpha-dihydrotestosterone 17-O-(beta-D-glucuronate) + NADPH + H(+); (1R,2R)-1,2-dihydrobenzene-1,2-diol + NADP(+) = catechol + NADPH + H(+); (S)-indan-1-ol + NADP(+) = indan-1-one + NADPH + H(+); 5alpha-androstane-3alpha,17beta-diol + NAD(+) = androsterone + NADH + H(+); 5alpha-androstane-3alpha,17beta-diol + NAD(+) = 17beta-hydroxy-5alpha-androstan-3-one + NADH + H(+); 17beta-estradiol + NAD(+) = estrone + NADH + H(+); (17R,20S)-17,20-dihydroxypregn-4-en-3-one + NAD(+) = 17alpha-hydroxyprogesterone + NADH + H(+); (20S)-hydroxypregn-4-en-3-one + NAD(+) = progesterone + NADH + H(+); (S)-indan-1-ol + NAD(+) = indan-1-one + NADH + H(+)
- 17-beta-hydroxysteroid dehydrogenase type 3 (EC 1.1.1.62, 1.1.1.64), 3 proteins: a 17beta-hydroxy steroid + NADP(+) = a 17-oxo steroid + NADPH + H(+); testosterone + NADP(+) = androst-4-ene-3,17-dione + NADPH + H(+); 17beta-estradiol + NADP(+) = estrone + NADPH + H(+); 3beta-hydroxyandrost-5-en-17-one + NADPH + H(+) = androst-5-en-3beta,17beta-diol + NADP(+); 17beta-hydroxy-5alpha-androstan-3-one + NADP(+) = 5alpha-androstan-3,17-dione + NADPH + H(+); androsterone + NADPH + H(+) = 5alpha-androstane-3alpha,17beta-diol + NADP(+); 3beta-hydroxy-5alpha-androstan-17-one + NADPH + H(+) = 5alpha-androstane-3beta,17beta-diol + NADP(+); androst-4-ene-3,11,17-trione + NADPH + H(+) = 17beta-hydroxyandrost-4-ene-3,11-dione + NADP(+); 11beta-hydroxyandrost-4-ene-3,17-dione + NADPH + H(+) = 11beta,17beta-dihydroxyandrost-4-ene-3-one + NADP(+)
- 20beta-hydroxysteroid dehydrogenase (EC 1.1.1.442), 2 proteins: 20beta-dihydrocortisol + NAD(+) = cortisol + NADH + H(+); 20beta-dihydro-11-deoxycortisol + NAD(+) = 11-deoxycortisol + NADH + H(+); 5beta-pregnan-3alpha,11beta,17alpha,20beta,21-pentol + NAD(+) = tetrahydrocortisol + NADH + H(+); 20beta-dihydrocorticosterone + NAD(+) = corticosterone + NADH + H(+)
- NADPH-dependent 3-keto-steroid reductase Hsd3b5 (EC 1.1.1.270, 1.1.1.210), 2 proteins: a 3beta-hydroxysteroid + NADP(+) = a 3-oxosteroid + NADPH + H(+); 5alpha-androstane-3beta,17beta-diol + NADP(+) = 17beta-hydroxy-5alpha-androstan-3-one + NADPH + H(+)
- Aldo-keto reductase family 1 member C2 (EC 1.1.1.112, 1.1.1.209, 1.1.1.51, 1.1.1.62, 1.3.1.20, 1.1.1.357), 1 protein: a 3alpha-hydroxysteroid + NADP(+) = a 3-oxosteroid + NADPH + H(+); 5alpha-pregnane-3,20-dione + NADPH + H(+) = 3alpha-hydroxy-5alpha-pregnan-20-one + NADP(+); 3alpha-hydroxy-5alpha-pregnan-20-one + NADPH + H(+) = 3alpha,20alpha-dihydroxy-5alpha-pregnane + NADP(+); 5alpha-pregnane-3,20-dione + NADPH + H(+) = 20alpha-hydroxy-5alpha-pregnane-3-one + NADP(+); 20alpha-hydroxy-5alpha-pregnane-3-one + NADPH + H(+) = 3alpha,20alpha-dihydroxy-5alpha-pregnane + NADP(+); 3alpha-hydroxy-5beta-pregnan-20-one + NADP(+) = 5beta-pregnan-3,20-dione + NADPH + H(+); 3alpha-hydroxy-5beta-pregnan-20-one + NADPH + H(+) = 3alpha,20alpha-dihydroxy-5beta-pregnane + NADP(+); 20alpha-hydroxy-5beta-pregnan-3-one + NADP(+) = 5beta-pregnan-3,20-dione + NADPH + H(+); 20alpha-hydroxy-5beta-pregnan-3-one + NADPH + H(+) = 3alpha,20alpha-dihydroxy-5beta-pregnane + NADP(+); 5alpha-dihydrodeoxycorticosterone + NADPH + H(+) = 3alpha,21-dihydroxy-5alpha-pregnane-20-one + NADP(+); 5alpha-androstane-3alpha,17beta-diol + NADP(+) = 17beta-hydroxy-5alpha-androstan-3-one + NADPH + H(+); androsterone + NADP(+) = 5alpha-androstan-3,17-dione + NADPH + H(+); (3alpha,5alpha,17beta)-3-hydroxy-androstan-17-yl sulfate + NADP(+) = 5alpha-dihydrotestosterone sulfate + NADPH + H(+); 3beta-hydroxy-5alpha-androstane 17-O-(beta-D-glucuronate) + NADP(+) = 5alpha-dihydrotestosterone 17-O-(beta-D-glucuronate) + NADPH + H(+); testosterone + NADP(+) = androst-4-ene-3,17-dione + NADPH + H(+); 5alpha-androstan-3,11,17-trione + NADPH + H(+) = 3alpha-hydroxy-5alpha-androstan-11,17-dione + NADP(+); 17beta-hydroxy-5alpha-androstan-3,11-dione + NADPH + H(+) = 3alpha,17beta-dihydroxy-5alpha-androstan-11-one + NADP(+); 17beta-hydroxy-5alpha-androstan-3,11-dione + NADPH + H(+) = 3beta,17beta-dihydroxy-5alpha-androstan-11-one + NADP(+); 17beta-estradiol + NADP(+) = estrone + NADPH + H(+); (20S)-hydroxypregn-4-en-3-one + NADP(+) = progesterone + NADPH + H(+); prostaglandin D2 + NADPH + H(+) = 11beta-prostaglandin F2 + NADP(+); (S)-indan-1-ol + NADP(+) = indan-1-one + NADPH + H(+); (1R,2R)-1,2-dihydrobenzene-1,2-diol + NADP(+) = catechol + NADPH + H(+); (S)-indan-1-ol + NAD(+) = indan-1-one + NADH + H(+); 5alpha-androstane-3alpha,17beta-diol + NAD(+) = 17beta-hydroxy-5alpha-androstan-3-one + NADH + H(+); 17beta-estradiol + NAD(+) = estrone + NADH + H(+); 5alpha-androstane-3alpha,17beta-diol + NAD(+) = androsterone + NADH + H(+); (20S)-hydroxypregn-4-en-3-one + NAD(+) = progesterone + NADH + H(+)
- Cytochrome P450 2C8 (EC 1.14.14.1), 1 protein: an organic molecule + reduced [NADPH--hemoprotein reductase] + O2 = an alcohol + oxidized [NADPH--hemoprotein reductase] + H2O + H(+); (5Z,8Z,11Z,14Z)-eicosatetraenoate + reduced [NADPH--hemoprotein reductase] + O2 = (11R,12S)-epoxy-(5Z,8Z,14Z)-eicosatrienoate + oxidized [NADPH--hemoprotein reductase] + H2O + H(+); (5Z,8Z,11Z,14Z)-eicosatetraenoate + reduced [NADPH--hemoprotein reductase] + O2 = (11S,12R)-epoxy-(5Z,8Z,14Z)-eicosatrienoate + oxidized [NADPH--hemoprotein reductase] + H2O + H(+); (5Z,8Z,11Z,14Z)-eicosatetraenoate + reduced [NADPH--hemoprotein reductase] + O2 = (14R,15S)-epoxy-(5Z,8Z,11Z)-eicosatrienoate + oxidized [NADPH--hemoprotein reductase] + H2O + H(+); (5Z,8Z,11Z,14Z)-eicosatetraenoate + reduced [NADPH--hemoprotein reductase] + O2 = (14S,15R)-epoxy-(5Z,8Z,11Z)-eicosatrienoate + oxidized [NADPH--hemoprotein reductase] + H2O + H(+); (5Z,8Z,11Z,14Z,17Z)-eicosapentaenoate + reduced [NADPH--hemoprotein reductase] + O2 = 11,12-epoxy-(5Z,8Z,14Z,17Z)-eicosatetraenoate + oxidized [NADPH--hemoprotein reductase] + H2O + H(+); (5Z,8Z,11Z,14Z,17Z)-eicosapentaenoate + reduced [NADPH--hemoprotein reductase] + O2 = 14,15-epoxy-(5Z,8Z,11Z,17Z)-eicosatetraenoate + oxidized [NADPH--hemoprotein reductase] + H2O + H(+); (5Z,8Z,11Z,14Z,17Z)-eicosapentaenoate + reduced [NADPH--hemoprotein reductase] + O2 = (17R,18S)-epoxy-(5Z,8Z,11Z,14Z)-eicosatetraenoate + oxidized [NADPH--hemoprotein reductase] + H2O + H(+); (5Z,8Z,11Z,14Z,17Z)-eicosapentaenoate + reduced [NADPH--hemoprotein reductase] + O2 = (17S,18R)-epoxy-(5Z,8Z,11Z,14Z)-eicosatetraenoate + oxidized [NADPH--hemoprotein reductase] + H2O + H(+); (4Z,7Z,10Z,13Z,16Z,19Z)-docosahexaenoate + reduced [NADPH--hemoprotein reductase] + O2 = (19R,20S)-epoxy-(4Z,7Z,10Z,13Z,16Z)-docosapentaenoate + oxidized [NADPH--hemoprotein reductase] + H2O + H(+); (4Z,7Z,10Z,13Z,16Z,19Z)-docosahexaenoate + reduced [NADPH--hemoprotein reductase] + O2 = (19S,20R)-epoxy-(4Z,7Z,10Z,13Z,16Z)-docosapentaenoate + oxidized [NADPH--hemoprotein reductase] + H2O + H(+); all-trans-retinoate + reduced [NADPH--hemoprotein reductase] + O2 = all-trans-4-hydroxyretinoate + oxidized [NADPH--hemoprotein reductase] + H2O + H(+); 17beta-estradiol + reduced [NADPH--hemoprotein reductase] + O2 = 16alpha,17beta-estriol + oxidized [NADPH--hemoprotein reductase] + H2O + H(+); estrone + reduced [NADPH--hemoprotein reductase] + O2 = 16alpha-hydroxyestrone + oxidized [NADPH--hemoprotein reductase] + H2O + H(+)
- NADPH:adrenodoxin oxidoreductase, mitochondrial (EC 1.18.1.6, 1.18.1.-), 1 protein: 2 reduced [adrenodoxin] + NADP(+) + H(+) = 2 oxidized [adrenodoxin] + NADPH; 2 reduced [2Fe-2S]-[ferredoxin] + NADP(+) + H(+) = 2 oxidized [2Fe-2S]-[ferredoxin] + NADPH
- NADPH-dependent 3-keto-steroid reductase HSD3B3 (EC 1.1.1.270, 1.1.1.210), 1 protein: a 3beta-hydroxysteroid + NADP(+) = a 3-oxosteroid + NADPH + H(+); 5alpha-androstane-3beta,17beta-diol + NADP(+) = 17beta-hydroxy-5alpha-androstan-3-one + NADPH + H(+)
- NADPH-dependent 3-keto-steroid reductase Hsd3b4 (EC 1.1.1.270, 1.1.1.210), 1 protein: a 3beta-hydroxysteroid + NADP(+) = a 3-oxosteroid + NADPH + H(+); 5alpha-androstane-3beta,17beta-diol + NADP(+) = 17beta-hydroxy-5alpha-androstan-3-one + NADPH + H(+)
- Cytochrome P450 2C11 (EC 1.14.14.1), 1 protein: an organic molecule + reduced [NADPH--hemoprotein reductase] + O2 = an alcohol + oxidized [NADPH--hemoprotein reductase] + H2O + H(+); testosterone + reduced [NADPH--hemoprotein reductase] + O2 = 2alpha,17beta-dihydroxyandrost-4-en-3-one + oxidized [NADPH--hemoprotein reductase] + H2O + H(+); testosterone + reduced [NADPH--hemoprotein reductase] + O2 = 16alpha,17beta-dihydroxyandrost-4-en-3-one + oxidized [NADPH--hemoprotein reductase] + H2O + H(+); (5Z,8Z,11Z,14Z)-eicosatetraenoate + reduced [NADPH--hemoprotein reductase] + O2 = (8R,9S)-epoxy-(5Z,11Z,14Z)-eicosatrienoate + oxidized [NADPH--hemoprotein reductase] + H2O + H(+); (5Z,8Z,11Z,14Z)-eicosatetraenoate + reduced [NADPH--hemoprotein reductase] + O2 = (8S,9R)-epoxy-(5Z,11Z,14Z)-eicosatrienoate + oxidized [NADPH--hemoprotein reductase] + H2O + H(+); (5Z,8Z,11Z,14Z)-eicosatetraenoate + reduced [NADPH--hemoprotein reductase] + O2 = (11R,12S)-epoxy-(5Z,8Z,14Z)-eicosatrienoate + oxidized [NADPH--hemoprotein reductase] + H2O + H(+); (5Z,8Z,11Z,14Z)-eicosatetraenoate + reduced [NADPH--hemoprotein reductase] + O2 = (11S,12R)-epoxy-(5Z,8Z,14Z)-eicosatrienoate + oxidized [NADPH--hemoprotein reductase] + H2O + H(+); (5Z,8Z,11Z,14Z)-eicosatetraenoate + reduced [NADPH--hemoprotein reductase] + O2 = (14R,15S)-epoxy-(5Z,8Z,11Z)-eicosatrienoate + oxidized [NADPH--hemoprotein reductase] + H2O + H(+); (5Z,8Z,11Z,14Z)-eicosatetraenoate + reduced [NADPH--hemoprotein reductase] + O2 = (14S,15R)-epoxy-(5Z,8Z,11Z)-eicosatrienoate + oxidized [NADPH--hemoprotein reductase] + H2O + H(+); (5Z,8Z,11Z,14Z,17Z)-eicosapentaenoate + reduced [NADPH--hemoprotein reductase] + O2 = 8,9-epoxy-(5Z,11Z,14Z,17Z)-eicosatetraenoate + oxidized [NADPH--hemoprotein reductase] + H2O + H(+); (5Z,8Z,11Z,14Z,17Z)-eicosapentaenoate + reduced [NADPH--hemoprotein reductase] + O2 = 11,12-epoxy-(5Z,8Z,14Z,17Z)-eicosatetraenoate + oxidized [NADPH--hemoprotein reductase] + H2O + H(+); (5Z,8Z,11Z,14Z,17Z)-eicosapentaenoate + reduced [NADPH--hemoprotein reductase] + O2 = 14,15-epoxy-(5Z,8Z,11Z,17Z)-eicosatetraenoate + oxidized [NADPH--hemoprotein reductase] + H2O + H(+); (5Z,8Z,11Z,14Z,17Z)-eicosapentaenoate + reduced [NADPH--hemoprotein reductase] + O2 = (17S,18R)-epoxy-(5Z,8Z,11Z,14Z)-eicosatetraenoate + oxidized [NADPH--hemoprotein reductase] + H2O + H(+); (5Z,8Z,11Z,14Z,17Z)-eicosapentaenoate + reduced [NADPH--hemoprotein reductase] + O2 = (17R,18S)-epoxy-(5Z,8Z,11Z,14Z)-eicosatetraenoate + oxidized [NADPH--hemoprotein reductase] + H2O + H(+)
- 3-oxo-5-alpha-steroid 4-dehydrogenase (EC 1.3.99.5), 1 protein: a 3-oxo-5alpha-steroid + A = a 3-oxo-Delta(4)-steroid + AH2; 5alpha-androst-1-ene-3,17-dione + A = androsta-1,4-diene-3,17-dione + AH2; 5alpha-androstan-3,17-dione + A = androst-4-ene-3,17-dione + AH2
- Steroid-24-oyl-CoA synthetase (EC 6.2.1.-), 1 protein: cholate + ATP + CoA = choloyl-CoA + AMP + diphosphate; deoxycholate + ATP + CoA = deoxycholoyl-CoA + AMP + diphosphate; chenodeoxycholate + ATP + CoA = chenodeoxycholoyl-CoA + AMP + diphosphate
- Steroid-22-oyl-CoA synthetase (EC 6.2.1.-), 1 protein: 3-oxochol-4-en-22-oate + ATP + CoA = 3-oxochol-4-en-22-oyl-CoA + AMP + diphosphate; 3-hydroxy-9-oxo-9,10-seco-chola-1,3,5-trien-22-oate + ATP + CoA = 3-hydroxy-9-oxo-9,10-seco-chola-1,3,5-trien-22-oyl-CoA + AMP + diphosphate
- 11-beta-hydroxysteroid dehydrogenase type 2, 1 protein: an 11beta-hydroxysteroid + NAD(+) = an 11-oxosteroid + NADH + H(+); cortisol + NAD(+) = cortisone + NADH + H(+); corticosterone + NAD(+) = 11-dehydrocorticosterone + NADH + H(+); 11beta,17beta-dihydroxyandrost-4-ene-3-one + NAD(+) = 17beta-hydroxyandrost-4-ene-3,11-dione + NADH + H(+); 11beta-hydroxyandrost-4-ene-3,17-dione + NAD(+) = androst-4-ene-3,11,17-trione + NADH + H(+); 7-oxocholesterol + NADPH + H(+) = 7beta-hydroxycholesterol + NADP(+)
- 17-beta-hydroxysteroid dehydrogenase type 3 (EC 1.1.1.64), 1 protein: a 17beta-hydroxy steroid + NADP(+) = a 17-oxo steroid + NADPH + H(+); testosterone + NADP(+) = androst-4-ene-3,17-dione + NADPH + H(+); 3beta-hydroxyandrost-5-en-17-one + NADPH + H(+) = androst-5-en-3beta,17beta-diol + NADP(+); 3beta-hydroxy-5alpha-androstan-17-one + NADPH + H(+) = 5alpha-androstane-3beta,17beta-diol + NADP(+); androst-4-ene-3,11,17-trione + NADPH + H(+) = 17beta-hydroxyandrost-4-ene-3,11-dione + NADP(+); 11beta-hydroxyandrost-4-ene-3,17-dione + NADPH + H(+) = 11beta,17beta-dihydroxyandrost-4-ene-3-one + NADP(+)
- Sterol 24-C-methyltransferase (EC 2.1.1.-), 1 protein: lanosterol + S-adenosyl-L-methionine = eburicol + S-adenosyl-L-homocysteine + H(+); eburicol + S-adenosyl-L-methionine = (24Z)-ethylidenelanosterol + S-adenosyl-L-homocysteine + H(+)

Pathway: Steroid metabolism.
